Pathway figure: Plant Autophagy: An Intricate Process Controlled by Various Signaling Pathways
Paper: Plant Autophagy: An Intricate Process Controlled by Various Signaling Pathways. Pingping Wang, et al. Front Plant Sci. 2021;12:754982. PMC8495024, F2

Caption: Regulation of autophagy initiation under different nutritional conditions. Autophagy is induced by nitrogen (N) starvation in plants through inhibition of TOR. Sulfur (S) starvation regulates autophagy through the repression of glucose signaling, resulting in the activation of SnRK1, which inhibits TOR and activates the ATG1 autophagy initiation complex. Under nutrient-rich conditions, ATG13 is ubiquitinated by the SINATs-TRAF1s complex and degraded via the proteasome pathway, maintaining low levels of autophagy. Under prolonged carbon (C) starvation, ATG6 can be phosphorylated by SnRK1 to initiate autophagy via an ATG1-independent pathway.
